Key metabolic remodeling and potential therapeutic targets in glioblastoma (GBM)
Metabolic Abnormalities in Glioblastoma and Metabolic Strategies to Overcome Treatment Resistance. Weihua Zhou, et al. Cancers (Basel). 2019 Sep;11(9):1231. PMC6770393, F2

Key metabolic remodeling and potential therapeutic targets in glioblastoma (GBM). Metabolic reprogramming involved in GBM includes glycolysis, TCA cycle, glutaminolysis, pentose phosphate pathway (PPP), lipid and nucleotide synthesis, and D-2HG pathways. Key enzymes (light blue box) of these pathways can be regulated by known oncogenic signaling pathways (green box) and be targeted (dark blue box) for the treatment of GBM. Note: Blue arrows indicate metabolic conversion; dark red arrows indicate inhibition and green arrows indicate stimulation or activation.

Text mining of the figure suggests these Homo sapiens genes: HK2, PFKP, EGFR, MTOR, PTEN, TP53, LDHA, LDHB, ACSS2, MYC, BCAT1, GLUD1, GLS, TES
Text mining of the figure suggests these Mus musculus genes: Hk2, Pfkp, Egfr, Mtor, Pten, ras, Ldha, Ldhb, Acss2, tor, Myc, Bcat1, Glud1, Gls, gs, Gs, Tes
